SIN3A: innate immunity interactions
Curated in InnateDB. Organism: Homo sapiens.

- ISG15 interacts with SIN3A (physical association). affinity chromatography technology, PMID 16009940; unspecified method, epithelial cell, cervical cancer cell line, PMID 16009940
- SIN3A interacts with CYP1A1 (physical association; CYP1A1 dna). chromatin immunoprecipitation assay, hepatocyte, hepatoma cell line, PMID 25305016
- SIN3A physically interacts with MORF4L1 (physical interaction). anti tag coimmunoprecipitation, embryonic kidney cell line, PMID 14966270